Escherichia coli str. B substr. BL21(DE3) (BioModels MODEL2408040002): Thiamine metabolism
Organism: Escherichia coli
8 reactions and 8 genes.
The model assigns no subsystems; reactions are grouped by the KEGG pathway of their KEGG reaction, so a group may be only a fragment of its pathway.

1. Hydroxymethylpyrimidine kinase (ATP) (HMPK1), EC 2.7.1.49
   4-Amino-5-hydroxymethyl-2-methylpyrimidine + ATP → 4-Amino-2-methyl-5-phosphomethylpyrimidine + ADP + H+  (cytosol)
   Genes: thiD [ECD_02031] or pdxK [ECD_02318]
   Rhea 23096, 23097; KEGG R03471; MetaNetX MNXR100664

2. Phosphomethylpyrimidine kinase (PMPK), EC 2.7.4.7
   4-Amino-2-methyl-5-phosphomethylpyrimidine + ATP → 2-Methyl-4-amino-5-hydroxymethylpyrimidine diphosphate + ADP  (cytosol)
   Genes: thiD [ECD_02031]
   Rhea 19893, 19894; KEGG R04509; MetaNetX MNXR103045

3. Thiamine-phosphate diphosphorylase (TMPPP), EC 2.5.1.3
   2-Methyl-4-amino-5-hydroxymethylpyrimidine diphosphate + 4-Methyl-5-(2-phosphoethyl)-thiazole + H+ → Diphosphate + Thiamin monophosphate  (cytosol)
   Genes: thiE [ECD_03870]
   Rhea 22328, 22329; KEGG R03223; MetaNetX MNXR104908

4. Thiamine-phosphate kinase (TMPK), EC 2.7.4.16
   ATP + Thiamin monophosphate → ADP + Thiamine diphosphate  (cytosol)
   Genes: thiL [ECD_00365]
   Rhea 15913, 15914; KEGG R00617; MetaNetX MNXR104907

5. Thiamin pyrophosphatase (TDP), EC 3.6.1.-, 3.6.1.15
   H2O + Thiamine diphosphate → H+ + Phosphate + Thiamin monophosphate  (cytosol)
   Genes: nudJ [ECD_01132]
   Rhea 27998, 27999; KEGG R00615; MetaNetX MNXR104756

6. 1-deoxy-D-xylulose 5-phosphate synthase (DXPS), EC 2.2.1.7
   Glyceraldehyde 3-phosphate + H+ + Pyruvate → CO2 + 1-deoxy-D-xylulose 5-phosphate  (cytosol)
   Genes: dxs [ECD_00368]
   Rhea 12605, 12606; KEGG R05636; MetaNetX MNXR97831

7. Hydroxyethylthiazole kinase (HETZK), EC 2.7.1.50
   4-Methyl-5-(2-hydroxyethyl)-thiazole + ATP → 4-Methyl-5-(2-phosphoethyl)-thiazole + ADP + H+  (cytosol)
   Genes: thiM [ECD_02032]
   Rhea 24212, 24213; KEGG R04448; MetaNetX MNXR100611

8. Thiamine kinase (TMK), EC 2.7.1.89
   ATP + Thiamin → ADP + H+ + Thiamin monophosphate  (cytosol)
   Genes: thiK [ECD_01102]
   Rhea 12012, 12013; KEGG R02134; MetaNetX MNXR104898